EF-hand domain-containing family member B
KEGG ortholog K23929
Symbol: EFHB

[Genes in model organisms]
- Homo sapiens (human): EFHB
- Drosophila melanogaster (fruit fly): CG33489, CG33490
- Rattus norvegicus (rat): Efhb
